methyl isocyanate
Mus musculus, Comparative Toxicogenomics Database, MeSH C008461

Methyl isocyanate results in increased expression of protein:
- Aurkb, Cdk2, Pcnt (PMID 22223508)

Methyl isocyanate results in decreased expression of protein:
- Pot1a, Trp53 (PMID 22223508)

Methyl isocyanate affects the expression of mRNA:
- Aurka (PMID 22223508)

Methyl isocyanate results in increased expression of mRNA:
- Chek1 (PMID 22223508)

Methyl isocyanate results in decreased expression of mRNA:
- Chek2 (PMID 22223508)
